Col17a1 (MGI:MGI:88450)
Organism: Mus musculus
Type: Gene Ontology causal activity model

Other statements:
- Col17a1 (located in hemidesmosome) [direct assay: PMID 8707838]